Organism: Leptospira biflexa serovar Patoc (strain Patoc 1 / Ames)

Sub-pathway: D-glycero-alpha-D-manno-heptose 7-phosphate and D-glycero-beta-D-manno-heptose 7-phosphate from sedoheptulose 7-phosphate
Step 1 of 1: Phosphoheptose isomerase, gene gmhA (LBF_1571), UniProt B0SHL8, EC 5.3.1.28
  2 D-sedoheptulose 7-phosphate = D-glycero-alpha-D-manno-heptose 7-phosphate + D-glycero-beta-D-manno-heptose 7-phosphate [RHEA:27489]
  Cofactors: Zn(2+)
  Location: Cytoplasm
  Evidence for the pathway: by sequence model

Pathway: D-glycero-D-manno-heptose 7-phosphate biosynthesis (carbohydrate biosynthesis) in Leptospira biflexa serovar Patoc (strain Patoc 1 / Ames).
